Organism: Saccharomyces cerevisiae S288C
Source: CYC2008 curated catalogue

Subunits:
MCM2
MCM3
MCM4
MCM5
MCM6
MCM7

Method: Co-purification
References: PMID 12480933

Complex: Mcm2-7 complex